CellML model, repository ModelEngineering/ExplorerSB: Extracellular And Intracellular Calcium Effects On Pancreatic Beta-Cells

Publication: PMID 9284334

This CellML model runs in both OpenCell and COR to reproduce the published results. The value for the variable 'Ca_o' in the component 'calcium_current' can be altered to 0, 2.5, 5 or 7.5 mM to reproduce figures 5 a,b,c,d, respectively.
ABSTRACT: The extracellular calcium concentration has interesting effects on bursting of pancreatic beta-cells. The mechanism underlying the extracellular Ca2+ effect is not well understood. By incorporating a low-threshold transient inward current to the store-operated bursting model of Chay, this paper elucidates the role of the extracellular Ca2+ concentration in influencing electrical activity, intracellular Ca2+ concentration, and the luminal Ca2+ concentration in the intracellular Ca2+ store. The possibility that this inward current is a carbachol-sensitive and TTX-insensitive Na+ current discovered by others is discussed. In addition, this paper explains how these three variables respond when various pharmacological agents are applied to the store-operated model.
The original paper reference is cited below:
Effects of extracellular Calcium on Electrical Bursting and Intracellular and Luminal Calcium Oscillations in Insulin Secreting Pancreatic Beta-Cells, Teresa Ree Chay, 1997, Biophysical Journal , 73, 1673-1688. PubMed ID: 9284334

Component membrane
  values: V = -38.3415 millivolt, R = 8314 millijoule per mole kelvin, T = 310 kelvin, F = 96485 coulomb per mole, Cm = 1 microF per cm2
  d(V)/dtime = (-(i_K_dr + i_K_Ca + i_K_ATP + i_fast + i_Ca + i_NS + i_NaL)) / Cm
Component fast_current
  values: g_fast = 600 microS per cm2, V_fast = 80 millivolt
  i_fast = g_fast * m_infinity^3 * h * (V - V_fast)
Component fast_current_m_gate
  values: Vm = -25 millivolt, Sm = 9 millivolt
  m_infinity = 1 / (1 + exp((Vm - V) / Sm))
Component fast_current_h_gate
  values: h = 0.214723, lamda_h = 12.5 per second, Vh = -48 millivolt, Sh = -7 millivolt
  d(h)/dtime = (h_infinity - h) / tau_h
  h_infinity = 1 / (1 + exp((Vh - V) / Sh))
  tau_h = 1 / (lamda_h * (exp((Vh - V) / (2 * Sh)) + exp((V - Vh) / (2 * Sh))))
Component calcium_current
  values: K_Ca = 1 micromolar, P_Ca = 2 nanoA per micromolar per cm2, Ca_o = 2500 micromolar
  i_Ca = P_Ca * d * f_infinity * 2 * F * V / (R * T) * (Ca_o - Ca_i * exp(2 * F * V / (R * T))) / (1 - exp(2 * F * V / (R * T)))
Component calcium_current_d_gate
  values: d = 0.00317112, lamda_d = 2.5 per second, Vd = -10 millivolt, Sd = 5 millivolt
  d(d)/dtime = (d_infinity - d) / tau_d
  d_infinity = 1 / (1 + exp((Vd - V) / Sd))
  tau_d = 1 / (lamda_d * (exp((Vd - V) / (2 * Sd)) + exp((V - Vd) / (2 * Sd))))
Component calcium_current_f_gate
  f_infinity = K_Ca / (K_Ca + Ca_i)
Component cationic_nonselective_inward_current
  values: g_NS = 5 microS per cm2, K_NS = 50 micromolar, VNS = -20 millivolt
  i_NS = g_NS * K_NS^2 / (K_NS^2 + Ca_lum^2) * ((V - VNS) / (1 - exp(0.1 * (VNS - V))) - 10)
Component delayed_rectifier_K_channel_current
  values: V_K = -75 millivolt, g_K_dr = 600 microS per cm2
  i_K_dr = g_K_dr * n^4 * (V - V_K)
Component delayed_rectifier_K_channel_current_n_gate
  values: n = 0.18364, lamda_n = 12.5 per second, Vn = -18 millivolt, Sn = 14 millivolt
  d(n)/dtime = (n_infinity - n) / tau_n
  n_infinity = 1 / (1 + exp((Vn - V) / Sn))
  tau_n = 1 / (lamda_n * (exp((Vn - V) / (2 * Sn)) + exp((V - Vn) / (2 * Sn))))
Component Ca_sensitive_K_current
  values: g_K_Ca = 5 microS per cm2
  i_K_Ca = g_K_Ca * Ca_i^3 / (K_Ca^3 + Ca_i^3) * (V - V_K)
Component ATP_sensitive_K_current
  values: g_K_ATP = 2 microS per cm2
  i_K_ATP = g_K_ATP * (V - V_K)
Component Na_leak_current
  values: g_NaL = 0.3 microS per cm2, V_Na = 80 millivolt
  i_NaL = g_NaL * (V - V_Na)
Component cytosolic_calcium
  values: Ca_i = 0.695947 micromolar, Ca_lum = 102.686 micromolar, k_rel = 0.2 per second, k_Ca = 7 per second, k_pump = 30 per second, omega = 0.2 micromolar cm2 per nanoA per second
  d(Ca_i)/dtime = k_rel * (Ca_lum - Ca_i) - (omega * i_Ca + k_Ca * Ca_i + k_pump * Ca_i)
  d(Ca_lum)/dtime = (-k_rel) * (Ca_lum - Ca_i) + k_pump * Ca_i